HRA1 (SGD:S000119380)
GO-CAM causal activity model. Organism: Saccharomyces cerevisiae S288C.

Annotated activities:
- HRA1 has no recorded molecular function [no data found: GO_REF:0000015]
- HRA1 acts in maturation of SSU-rRNA from tricistronic rRNA transcript (SSU-rRNA, 5.8S rRNA, LSU-rRNA) [author statement without traceable support: PMID 16537507]
Other statements:
- HRA1 has no recorded location [no data found: GO_REF:0000015]